Text mining of the figure suggests these Homo sapiens genes: MIR892B, MIR668, MIR562

Caption: MiRNAs involved in breast cancer (BC). OncomiRs promote tumor progression by enhancing angiogenesis, invasion, proliferation, and migration, whereas TS-miRs inhibit these tumorigenic pathways and induce apoptosis. The figure illustrates key miRNAs functioning as oncogenic (red) or tumor-suppressive (green) regulators across major cancer hallmarks, highlighting their dual roles in BC development and progression
Paper: The dual facets of MiRNA in modulating NF-κB in breast cancer. Mukesh Kumar Manickasamy, et al. Cancer Cell Int. 2026;26(NA). PMC12866160, F4
Pathway figure: MiRNAs involved in breast cancer (BC)
